ModelSEED biochemistry: compounds

GLUCOSAMINYL-16-ETCETERA-GALACTOSAMINYL- (cpd27106): formula C27H44N4O17R3, charge 1; SMILES *[NH2+][C@H](C(*)=O)C(*)O[C@H]1O[C@H](CO[C@@H]2O[C@H](CO)[C@@H](O)[C@H](O)[C@H]2NC(C)=O)[C@H](O)[C@H](O[C@@H]2O[C@H](CO)[C@@H](O)[C@H](O)[C@H]2NC(C)=O)[C@H]1NC(C)=O; synonyms N-acetyl-beta-D-glucosaminyl-1,6-(N-acetyl-beta-D-glucosaminyl-1,3)-N-acetyl-alpha-D-galactosaminyl-R; N-acetyl-beta-D-glucosaminyl-1,6-(N-acetyl-beta-D-glucosaminyl-1,3)-N-acetyl-alpha-D-galactosaminyl-[glycoprotein]; core 4; MetaCyc GLUCOSAMINYL-16-ETCETERA-GALACTOSAMINYL-; reaction: UDP-N-acetylglucosamine + GLUCOSAMINYL-13-N-ETCETERA-GALACTOSAMINY <=> UDP + H+ + GLUCOSAMINYL-16-ETCETERA-GALACTOSAMINYL- (rxn17528)
GLUCOSAMINYL-ETCETERA-MANNOSYL-R (cpd27107): formula C34H57N2O26R, charge 0; SMILES *O[C@@H]1O[C@H](CO[C@H]2O[C@H](CO)[C@@H](O)[C@H](O)[C@@H]2O[C@@H]2O[C@H](CO)[C@@H](O)[C@H](O)[C@H]2NC(C)=O)[C@@H](O)[C@H](O[C@H]2O[C@H](CO)[C@@H](O)[C@H](O)[C@@H]2O[C@@H]2O[C@H](CO)[C@@H](O)[C@H](O)[C@H]2NC(C)=O)[C@@H]1O; synonyms (N-acetyl-beta-D-glucosaminyl-1,2)-alpha-D-mannosyl-1,3-(beta-N-acetyl-D-glucosaminyl-1,2-alpha-D-mannosyl-1,6)-beta-D-mannosyl-R; MetaCyc GLUCOSAMINYL-ETCETERA-MANNOSYL-R; reaction: UDP-N-acetylglucosamine + GLUCOSAMINYL-ETCETERA-MANNOSYL-R <=> UDP + GLUCOSAMINYL-14-ETCETERA-MANNOSYL-R (rxn24492)
GLUCURONOXYLAN-D-GLUCURONATE (cpd27111): formula C6H8O7R, charge -1; SMILES *O[C@H]1O[C@H](C(=O)[O-])[C@@H](O)[C@H](O)[C@H]1O; synonyms [glucuronoxylan] D-glucuronate; MetaCyc GLUCURONOXYLAN-D-GLUCURONATE; reaction: S-Adenosyl-L-methionine + GLUCURONOXYLAN-D-GLUCURONATE <=> S-Adenosyl-homocysteine + H+ + GLUCURONOXYLAN-4-O-METHYL-D-GLUCURONATE (rxn19823)
GLUCURONYL-ETCETERA-GALACTOSYLPROTEOGLYC (cpd27112): formula C12H18O12R, charge -1; SMILES *O[C@@H]1O[C@H](CO)[C@H](O)[C@H](O[C@@H]2O[C@H](C(=O)[O-])[C@@H](O)[C@H](O)[C@H]2O)[C@H]1O; synonyms 3-beta-D-glucosyluronate-3-beta-D-galactosyl-4-beta-D-galactosyl-O-beta-D-xylosyl-[protein]; D-glucosyluronate-1,3-beta-D-galactosyl-[proteoglycan]; beta-D-glucosyluronate-1,3-D-galactosyl-[proteoglycan]; MetaCyc GLUCURONYL-ETCETERA-GALACTOSYLPROTEOGLYC; reaction: UDP-N-acetyl-D-galactosamine + GLUCURONYL-ETCETERA-GALACTOSYLPROTEOGLYC <=> UDP + H+ + ACETYL-ETCETERA-GALACTOSYLPROTEOGLYCAN (rxn17540)
GLUTAMYL-GLX-TRNAS (cpd27113): formula C33H41N12O24P3R, charge -3; SMILES *OP(=O)([O-])OC[C@H]1O[C@@H](n2ccc(N)nc2=O)[C@H](O)[C@@H]1OP(=O)([O-])OC[C@H]1O[C@@H](n2ccc(N)nc2=O)[C@H](O)[C@@H]1OP(=O)([O-])OC[C@H]1O[C@@H](n2cnc3c(N)ncnc32)[C@H](OC(=O)[C@@H]([NH3+])CCC(=O)[O-])[C@@H]1O; synonyms an L-glutamyl-[tRNAGlx]; MetaCyc GLUTAMYL-GLX-TRNAS; reaction: ATP + L-Glutamate + GLX-tRNAs <=> PPi + AMP + H+ + GLUTAMYL-GLX-TRNAS (rxn18995)
GLX-tRNAs (cpd27115): formula C28H35N11O21P3R, charge -2; SMILES *OP(=O)(O)OC[C@H]1O[C@@H](n2ccc(N)nc2=O)[C@H](O)[C@@H]1OP(=O)([O-])OC[C@H]1O[C@@H](n2ccc(N)nc2=O)[C@H](O)[C@@H]1OP(=O)([O-])OC[C@H]1O[C@@H](n2cnc3c(N)ncnc32)[C@H](O)[C@@H]1O; synonyms a tRNAGlx; MetaCyc GLX-tRNAs; reaction: ATP + L-Glutamate + GLX-tRNAs <=> PPi + AMP + H+ + GLUTAMYL-GLX-TRNAS (rxn18995)
GLYCAN-TEST-1 (cpd27117): MetaCyc GLYCAN-TEST-1
glycano-(2,6-alpha-N-acetylneuraminyl)-(N-acetyl-D-galactosaminyl)-glycoprotein (cpd27118): formula C24H37N2O20R, charge -2; SMILES *O[C@@H]1O[C@H](CO)[C@@H](O)[C@H](O[C@@H]2O[C@H](COC3(C(=O)[O-])C[C@H](O)[C@@H](NC(C)=O)[C@@H]([C@@H](O)[C@@H](O)CO)O3)[C@H](O)[C@H](O)[C@H]2NC(=O)[O-])[C@H]1O; MetaCyc GLYCANO-26-ETCETERA-GLYCOPROTEIN; reaction: CMP-N-acetylneuraminate + Glycano-1,3-(N-acetyl-alpha-D-galactosaminyl)-glycoprotein <=> CMP + H+ + glycano-(2,6-alpha-N-acetylneuraminyl)-(N-acetyl-D-galactosaminyl)-glycoprotein (rxn17632)
choline glycerophosphate (cpd27119): formula C11H26NO4P, charge 0, mass 267.0; SMILES C[N+](C)(C)CCCCP(=O)([O-])CCC(O)CO; InChIKey JVJPJZKJPOLGJR-UHFFFAOYSA-N; synonyms ethanaminium, 2-(((2,3-dihydroxypropoxy)hydroxyphosphinyl)oxy)-N,N,N-trimethyl-, inner salt; glycerylphosphorylcholine; MetaCyc GLYCERYLPHOSPHORYLCHOLINE
GLYCO-CT-AMINO (cpd27121): MetaCyc GLYCO-CT-AMINO
GLYCO-CT-N-ACETYL (cpd27122): synonyms NAc; MetaCyc GLYCO-CT-N-ACETYL
GLYCO-CT-N-GLYCOLYL (cpd27123): MetaCyc GLYCO-CT-N-GLYCOLYL
GMP-N-epsilon-(N-alpha-acetyl lysine methyl ester) 5'-phosphoramidate (cpd27126): formula C19H29N7O10P, charge -1, mass 547.0; SMILES COC(=O)[C@H](CCCCNP(=O)([O-])OC[C@H]1O[C@@H](n2cnc3c(=O)[nH]c(N)nc32)[C@H](O)[C@@H]1O)NC(C)=O; InChIKey CFNHKQLBSCCNGG-YRGUDCOPSA-M; synonyms GMP-lysine; N(epsilon)-(5'-guanylyl)-N(alpha)-acetyl-L-lysine methyl ester; N(epsilon)-GMP-N(alpha)-acetyl-L-lysine methyl ester anion; N(epsilon)-GMP-N(alpha)-acetyl-L-lysine methyl ester(1-); MetaCyc GMP-LYSINE-PHOSPHORAMIDATE; ChEBI 64853; reaction: H2O + GMP-N-epsilon-(N-alpha-acetyl lysine methyl ester) 5'-phosphoramidate => GMP + N-alpha-acetyl lysine methyl ester (rxn26070)
guanosine-5P (cpd27128): formula C10H12N5O20P5, charge -6, mass 683.0; SMILES Nc1nc2c(ncn2[C@@H]2O[C@H](COP(=O)([O-])OP(=O)([O-])OP(=O)([O-])OP(=O)([O-])OP(=O)([O-])[O-])[C@@H](O)[C@H]2O)c(=O)[nH]1; InChIKey FXVGNAQPBLWYFQ-UUOKFMHZSA-H; MetaCyc GUANOSINE_PENTAPHOSPHATE
GUANOSINE_TETRAPHOSPHATE (cpd27129): formula C10H12N5O17P4, charge -5, mass 603.0; SMILES Nc1nc2c(ncn2[C@@H]2O[C@H](COP(=O)([O-])OP(=O)([O-])OP(=O)([O-])OP(=O)([O-])[O-])[C@@H](O)[C@H]2O)c(=O)[nH]1; InChIKey KDFXXNGTULMGMF-UUOKFMHZSA-I; MetaCyc GUANOSINE_TETRAPHOSPHATE
Galactans (cpd27134): synonyms a galactan; MetaCyc Galactans; reaction: H2O + Galactans <=> (1,6)-beta-galactobiose + beta-L-galactose (rxn17943)
Galactogen (cpd27135): synonyms 1,6-beta-D-galactosyl-galactogen; a galactogen; MetaCyc Galactogen
Galactosaminoglycans (cpd27136): synonyms a galactosaminoglycan; MetaCyc Galactosaminoglycans; reaction: H2O + Galactosaminoglycans <=> Oligomers-Of-Galactosamines (rxn17898)
Galactose-beta-13-N-glycans (cpd27137): formula C6H11O6R, charge 0; SMILES *O[C@@H]1O[C@H](CO)[C@H](O)[C@H](O)[C@H]1O; synonyms a galactose-beta-1,3-N-glycan; MetaCyc Galactose-beta-13-N-glycans; reaction: UDP-galactose + N-Glycans <=> UDP + Galactose-beta-13-N-glycans (rxn21106)
Galactosylated-Galactose-Acceptors (cpd27141): formula C6H11O6R, charge 0; SMILES *O[C@@H]1O[C@H](CO)[C@H](O)[C@H](O)[C@H]1O; synonyms a galactosylated galactose acceptor; MetaCyc Galactosylated-Galactose-Acceptors; reaction: H2O + Galactosylated-Galactose-Acceptors <=> beta D-Galactose + Non-Galactosylated-Galactose-Acceptors (rxn17950)
Gamma-Glutamylated-Glutamyl-acceptors (cpd27142): formula C5H9N2O3R, charge 0; SMILES *NC(=O)CC[C@H]([NH3+])C(=O)[O-]; synonyms a gamma-glutamylated glutamyl acceptor; MetaCyc Gamma-Glutamylated-Glutamyl-acceptors; reaction: Agaritine + Non-Glutamylated-Glutamyl-Acceptors <=> H+ + 4-Hydroxymethylphenylhydrazine + Gamma-Glutamylated-Glutamyl-acceptors (rxn19079)
Gellan (cpd27145): formula C48H74O41R2, charge -2; SMILES *O[C@@H]1O[C@@H](C)[C@H](O[C@@H]2O[C@H](CO)[C@@H](O[C@@H]3O[C@H](C(=O)[O-])[C@@H](O[C@@H]4O[C@H](CO)[C@@H](O)[C@H](O[C@@H]5O[C@@H](C)[C@H](O[C@@H]6O[C@H](CO)[C@@H](O[C@@H]7O[C@H](C(=O)[O-])[C@@H](O[C@@H]8O[C@H](CO)[C@@H](O)[C@H](O*)[C@H]8O)[C@H](O)[C@H]7O)[C@H](O)[C@H]6O)[C@@H](O)[C@H]5O)[C@H]4O)[C@H](O)[C@H]3O)[C@H](O)[C@H]2O)[C@@H](O)[C@H]1O; synonyms E418; MetaCyc Gellan; reaction: Gellan <=> beta-D-4-Deoxy-delta4-GlcA-(1->4)-beta-D-Glc-(1->4)-alpha-L-Rha-(1->3)-beta-D-Glc (rxn22731)
General-Glycoprotein-Substrates (cpd27146): MetaCyc General-Glycoprotein-Substrates; reaction: H2O + N-acetyl-a-D-glucosaminyl-glycoproteins <=> N-Acetyl-D-chondrosamine + General-Glycoprotein-Substrates (rxn17966)
General-Methyl-Protein-Substrates (cpd27147): MetaCyc General-Methyl-Protein-Substrates; reaction: S-Adenosyl-L-methionine + General-Protein-Substrates <=> General-Methyl-Protein-Substrates (rxn26136)
Glc-Man8-GlcNAcs (cpd27152): formula C63H104N2O52R, charge -1; SMILES *OC1OC(CO)C(OC2O[C@H](CO)C(O[C@@H]3O[C@H](CO[C@H]4O[C@H](CO[C@H]5O[C@H](CO)[C@@H](O)[C@H](O)[C@@H]5O[C@H]5O[C@H](CO)[C@@H](O)[C@H](O)[C@@H]5O)[C@@H](O)[C@H](O[C@H]5O[C@H](CO)[C@@H](O)[C@H](O)[C@@H]5O[C@H]5O[C@H](CO)[C@@H](O)[C@H](O)[C@@H]5O)[C@@H]4O)[C@@H](O)[C@H](O[C@H]4O[C@H](CO)[C@@H](O)[C@H](O)C4O[C@H]4O[C@H](CO)[C@@H](O)C(O)C4O)[C@@H]3O)[C@H](O)[C@H]2NC(C)=O)[C@H](O)[C@H]1NC(=O)[O-]; MetaCyc Glc-Man8-GlcNAcs; reaction: H2O + Glc-Man9-GlcNAcs <=> Glcalpha1-3Man + Glc-Man8-GlcNAcs (rxn17910)
Glc-Man9-GlcNAcs (cpd27153): formula C80H133N4O62R2, charge 1; SMILES *[NH2+]C(CC(=O)NC1O[C@H](CO)[C@@H](O[C@@H]2O[C@H](CO)[C@@H](O[C@@H]3O[C@H](CO[C@H]4O[C@H](CO[C@H]5O[C@H](CO)[C@@H](O)[C@H](O)[C@@H]5O[C@H]5O[C@H](CO)[C@@H](O)[C@H](O)[C@@H]5O)[C@@H](O)[C@H](O[C@H]5O[C@H](CO)[C@@H](O)[C@H](O)[C@@H]5O[C@H]5O[C@H](CO)[C@@H](O)[C@H](O)[C@@H]5O)[C@@H]4O)[C@@H](O)[C@H](O[C@H]4O[C@H](CO)[C@@H](O)[C@H](O)[C@@H]4O[C@H]4O[C@H](CO)[C@@H](O)[C@H](O)[C@@H]4O[C@H]4O[C@H](CO)[C@@H](O)[C@H](O[C@H]5O[C@H](CO)[C@@H](O)[C@H](O)[C@H]5O)[C@@H]4O)[C@@H]3O)[C@H](O)[C@H]2NC(C)=O)[C@H](O)[C@H]1NC(C)=O)C(*)=O; MetaCyc Glc-Man9-GlcNAcs; reaction: H2O + Glc-Man9-GlcNAcs <=> Glcalpha1-3Man + Glc-Man8-GlcNAcs (rxn17910)
GlcNac-fucosylated-proteins (cpd27158): MetaCyc GlcNac-fucosylated-proteins; reaction: UDP-N-acetylglucosamine + fucosylated-protein <=> UDP + GlcNac-fucosylated-proteins (rxn17571)
Glucans (cpd27163): synonyms a glucan; MetaCyc Glucans
Glucosyl-Lipopolysaccharides (cpd27170): MetaCyc Glucosyl-Lipopolysaccharides; reaction: Lipopolysaccharides + UDP-GLUCOSE <=> UDP + Glucosyl-Lipopolysaccharides (rxn17612)
Glucuronoarabinoxylan-Oligosaccharides (cpd27172): formula C27H41O23R2, charge -1; SMILES *O[C@@H]1OC[C@@H](O[C@@H]2OC[C@@H](O[C@@H]3OC[C@@H](O*)[C@H](O)[C@H]3O)[C@H](O[C@@H]3O[C@@H](CO)[C@H](O)[C@H]3O)[C@H]2O)[C@H](O)[C@H]1O[C@H]1O[C@H](C(=O)[O-])[C@@H](OC)[C@H](O)[C@H]1O; synonyms a glucuronoarabinoxylan oligosaccharide; MetaCyc Glucuronoarabinoxylan-Oligosaccharides; reaction: H2O + Glucuronoarabinoxylans <=> Glucuronoarabinoxylan-Oligosaccharides (rxn17915)
Glucuronosylated-Glucuronoside-Acceptors (cpd27174): formula C6H8O6R, charge -1; SMILES *C1O[C@H](C(=O)[O-])[C@@H](O)[C@H](O)[C@H]1O; synonyms a glucuronated glucosyluronate acceptor; MetaCyc Glucuronosylated-Glucuronoside-Acceptors; reaction: UDPglucuronate + Non-Glucur-Glucuronoside-Acceptors <=> UDP + Glucuronosylated-Glucuronoside-Acceptors (rxn27411)
Glucuronoxylan-Oligosaccharides (cpd27175): formula C22H33O19R2, charge -1; SMILES *O[C@@H]1OC[C@@H](O[C@@H]2OC[C@@H](O[C@@H]3OC[C@@H](O*)[C@H](O)[C@H]3O)[C@H](O)[C@H]2O[C@H]2O[C@H](C(=O)[O-])[C@@H](OC)[C@H](O)[C@H]2O)[C@H](O)[C@H]1O; synonyms a glucuronoxylan oligosaccharide; MetaCyc Glucuronoxylan-Oligosaccharides; reaction: H2O + Glucuronoxylans <=> Glucuronoxylan-Oligosaccharides (rxn22788)
Glutaminyl-Peptides (cpd27179): MetaCyc Glutaminyl-Peptides; reaction: Glutaminyl-Peptides <=> NH3 + H+ + 5-OXOPROLYL-PEPTIDE (rxn19837)
Glycans (cpd27181): synonyms a glycan; MetaCyc Glycans; reaction: H2O + N-ACETYL-D-GALACTOSALAMINYL-R <=> N-Acetyl-beta-D-galactosamine + Glycans (rxn21998)
Glycogen-synthases-D (cpd27184): synonyms [glycogen synthase D]; MetaCyc Glycogen-synthases-D; reaction: H2O + Glycogen-synthases-D <=> Phosphate + Glycogen-synthases-I (rxn19860)
Glycogen-synthases-I (cpd27185): synonyms [glycogen synthase I]; MetaCyc Glycogen-synthases-I; reaction: H2O + Glycogen-synthases-D <=> Phosphate + Glycogen-synthases-I (rxn19860)
Glycoproteins (cpd27188): formula C4H6N2O2R3, charge 1; SMILES *NC(=O)CC([NH2+]*)C(*)=O; MetaCyc Glycoproteins; reaction: Palmitoyl-CoA + Glycoproteins <=> H2O + CoA + N-palmitoylglycoproteins (rxn19865)
Glycosylated-Hydroxymethylcytosine-DNAs (cpd27191): formula C16H23N3O17P2R2, charge -2; SMILES *OP(=O)([O-])OC[C@H]1O[C@@H](n2cc(COC3OC(CO)C(O)C(O)C3O)c(N)nc2=O)[C@H](O)[C@@H]1OP(=O)([O-])O*; MetaCyc Glycosylated-Hydroxymethylcytosine-DNAs; reaction: Glycosylated-Hydroxymethylcytosine-DNAs + UDP-GLUCOSE <=> UDP + Gluc-Glycosyl-Hydroxymethylcytosine-DNAs (rxn17592)